MNXR110236: (+)-pulegone reductase

Reaction: H(+) (MNXM1) + (R)-pulegone (MNXM727904) + NADPH (MNXM738702) = NADP(+) (MNXM5) + (2R,5R)-isomenthone (MNXM733362)
Mass and charge balanced.
EC numbers: 1.3.1.81 ((+)-pulegone reductase)

The same reaction in each source database:
- KEGG R06420 ((+)-pulegone reductase): Pulegone + NADPH + H+ <=> (+)-Isomenthone + NADP+
- MetaCyc RXN-5164: (+)-isomenthone + NADP+ <= (+)-pulegone + NADPH + H+
- Rhea 25645: (2R,5R)-isomenthone + NADP(+) = (R)-pulegone + NADPH + H(+)
- ModelSEED rxn39716 ((+)-Pulegone reductase): NADPH + H+ + Pulegone = NADP + (+)-Isomenthone
